MNXR206737: reaction in the MetaNetX namespace

Reaction: leukotriene B4 (MNXM1368516) + H(+) (MNXM1) + O2 (MNXM735438) + NADPH (MNXM738702) = 20-hydroxy-6-trans-leukotriene B4 (MNXM163161) + NADP(+) (MNXM5) + H2O (WATER)
Mass and charge balanced.
Compounds:
- leukotriene B4 (MNXM1368516; chebi:57461), C20H31O4, charge -1, SMILES CCCCC/C=C\C[C@@H](O)/C=C/C=C/C=C\[C@@H](O)CCCC(=O)[O-]
- H(+) (MNXM1; mnx:PROTON), H, charge 1, SMILES [H+]
- O2 (MNXM735438; chebi:15379), O2, charge 0, SMILES O=O
- NADPH (MNXM738702; chebi:57783), C21H26N7O17P3, charge -4, SMILES NC(=O)C1=CN([C@@H]2O[C@H](COP(=O)([O-])OP(=O)([O-])OC[C@H]3O[C@@H](N4C=NC5=C4N=CN=C5N)[C@H](OP(=O)([O-])[O-])[C@@H]3O)[C@@H](O)[C@H]2O)C=CC1
- 20-hydroxy-6-trans-leukotriene B4 (MNXM163161; chebi:90732), C20H31O5, charge -1, SMILES O=C([O-])CCC[C@H](O)/C=C/C=C/C=C/[C@H](O)C/C=C\CCCCCO
- NADP(+) (MNXM5; chebi:58349), C21H25N7O17P3, charge -3, SMILES NC(=O)C1=CC=C[N+]([C@@H]2O[C@H](COP(=O)([O-])OP(=O)([O-])OC[C@H]3O[C@@H](N4C=NC5=C4N=CN=C5N)[C@H](OP(=O)([O-])[O-])[C@@H]3O)[C@@H](O)[C@H]2O)=C1
- H2O (WATER; mnx:WATER), H2O, charge 0, SMILES [H]O[H]

The same reaction in each source database:
- VMH RE3514C: O2 + h + Nicotinamide adenine dinucleotide phosphate - reduced + leukotriene B4(1-) => Water + Nicotinamide adenine dinucleotide phosphate + 5,12,20-TriHETE
- VMH RE3514R: O2 + h + Nicotinamide adenine dinucleotide phosphate - reduced + leukotriene B4(1-) => Water + Nicotinamide adenine dinucleotide phosphate + 5,12,20-TriHETE
